# YBX1 (Y-box binding protein 1) (part 2 of 2)

Organism: Homo sapiens
Source: HTRIdb
Content: experimentally verified transcription factor binding to human genes, grouped by technique and paper

Chromatin Immunoprecipitation coupled with deep sequencing, PMID 19151767, continued:
MATN1 MATN3 MATR3 MAZ MB MBD1 MBD3L1 MBL2 MBNL1 MBNL2 MBTD1 MC1R MC2R MCC MCCD1 MCEMP1 MCF2L2 MCL1 MCMDC2 MCOLN2 MCRS1 MCTP2 MDM4 MDN1 ME3
MEAF6 MECOM MECR MED1 MED11 MED12 MED15 MED17 MED21 MED23 MED24 MED25 MED26 MED28 MED30 MED6 MED7 MED9 MEF2C MEFV MEGF10 MEGF11 MEGF8 MEIS1 MELK
MELTF MEOX1 MEOX2 MEPE MESP1 MESP2 MEST MET METAP1D METRNL METTL13 METTL14 METTL17 METTL21A METTL22 METTL3 MEX3B MFAP1 MFAP2 MFAP4 MFAP5 MFSD1 MFSD2A MGAM2 MGAT1
MGAT4B MGAT4D MGAT5B MGC70870 MGP MGST1 MGST3 MIB1 MICAL2 MICU1 MID1 MID1IP1 MID2 MIGA2 MIMS2 MINAR1 MINDY3 MINPP1 MIR4280HG MIR570HG MIR600HG MIR646HG MIR7-3HG MIR9-1HG MIRLET7BHG
MITF MKI67 MKNK1 MKRN1 MKS1 MLANA MLF1 MLH3 MLLT3 MLNR MMADHC MMP15 MMP16 MMP19 MMP24 MMP26 MMP28 MMP9 MNAT1 MNMIP1 MNX1 MOAP1 MOB4 MOCOS MOCS1
MOCS2 MOG MOGAT2 MON1B MORC2 MORC3 MORC4 MORN4 MOSPD1 MOSPD3 MOXD1 MPHOSPH8 MPHOSPH9 MPI MPND MPP3 MPP7 MPPED1 MPRIP MPZ MPZL1 MPZL2 MRFAP1 MRGPRX1 MRGPRX2
MRGPRX4 MRO MRPL1 MRPL17 MRPL24 MRPL33 MRPL38 MRPL39 MRPL42 MRPS14 MRPS15 MRPS18A MRPS2 MRPS21 MRPS22 MRPS23 MRPS25 MRPS28 MRPS31 MRPS35 MRPS5 MS4A1 MS4A10 MS4A13 MS4A15
MS4A3 MS4A7 MS4A8 MSH2 MSI1 MSLN MSMB MSMO1 MSN MSRA MSRB2 MSX2 MT1E MT1P3 MT1X MT2A MTA3 MTARC2 MTCL2 MTCL3 MTERF1 MTFP1 MTFR1 MTFR2 MTG1
MTG2 MTHFD1L MTHFSD MTIF3 MTM1 MTMR11 MTMR4 MTMR7 MTMR8 MTMR9 MTNR1B MTPAP MTR MTRES1 MTRF1 MTSS1 MTUS1 MTUS2 MUC13 MUC15 MUC16 MUC20 MUC21 MUC4 MUCL1
MUCL3 MUL1 MUSK MUSTN1 MVB12B MVD MVP MXD4 MXI1 MYBPC2 MYBPHL MYCN MYF5 MYF6 MYG1 MYH6 MYH7 MYH7B MYL11 MYL4 MYL6 MYLIP MYO10 MYO18A MYO18B
MYO1A MYO1C MYO1F MYO1G MYO1H MYO3A MYO3B MYO7A MYO9B MYOCD MYOF MYOM2 MYOM3 MYORG MYOZ1 MYOZ2 MYOZ3 MYPN MYRIP MYT1 N4BP1 N4BP2L2 NAA15 NAALADL1 NADSYN1
NAE1 NAGLU NAGPA NAIP NANOS2 NANP NAP1L2 NAPEPLD NAPG NAPRT NARS2 NASP NAT1 NAT2 NAT8B NATD1 NAV1 NAV2 NBAS NCAM2 NCAN NCAPG2 NCAPH NCEH1 NCF1
NCF2 NCF4 NCK2 NCKAP1 NCKIPSD NCLN NCMAP NCOA3 NCOA6 NCOA7 NCR1 NCR2 NCR3 NCR3LG1 NDEL1 NDNF NDRG1 NDST1 NDST3 NDST4 NDUFA5 NDUFAF1 NDUFAF2 NDUFB4 NEBL
NECAP1 NECTIN1 NECTIN2 NECTIN3 NEDD4L NEDD9 NEFL NEGR1 NEK1 NEK3 NEK4 NEK5 NEK9 NELL1 NELL2 NEMF NENF NEU2 NEURL4 NEUROD1 NEUROD2 NEUROD4 NEUROG2 NFASC NFATC2IP
NFATC3 NFATC4 NFE2 NFIA NFIX NFKB1 NFKBIA NFRKB NFU1 NGB NGF NGRN NHEJ1 NHERF2 NHERF4 NHLH1 NHLH2 NHLRC1 NHP2 NHS NHSL3 NIBAN1 NIFK NINJ2 NIPA2
NIPAL2 NIPAL3 NIPSNAP3B NIT2 NKAIN1 NKAIN2 NKD1 NKG7 NKPD1 NKRF NKX2-2 NKX2-3 NKX2-8 NLGN3 NLRC4 NLRP1 NLRP10 NLRP11 NLRP13 NLRP3 NLRX1 NMBR NMD3 NME6 NMNAT2
NMNAT3 NMRK2 NMT2 NNAT NOC3L NOD2 NOG NOL11 NOL12 NOL3 NOL4L NOMO1 NOMO2 NOMO3 NONO NOP2 NOP53 NOS1 NOS3 NOSTRIN NOTCH3 NOTCH4 NOVA1 NOXRED1 NPAS3
NPAS4 NPBWR1 NPBWR2 NPC1L1 NPEPL1 NPFF NPFFR1 NPFFR2 NPNT NPPA NPR3 NPSR1 NPY1R NPY2R NPY4R NQO2 NR0B2 NR1D2 NR1H3 NR1H4 NR1I3 NR2C1 NR2C2AP NR2E3 NR4A1
NR4A3 NR6A1 NRAS NRBF2 NRCAM NRDC NRG2 NRG3 NRGN NRM NRN1L NRROS NRSN2 NRXN1 NRXN3 NSD2 NSDHL NSFL1C NSMCE1 NSMCE2 NSMCE3 NSMCE4A NSRP1 NSUN4 NSUN5
NSUN5P2 NSUN6 NT5C1A NT5C2 NTAQ1 NTF3 NTM-AS1 NTMT1 NTNG1 NTNG2 NTPCR NTRK2 NUB1 NUBP1 NUBPL NUCKS1 NUCLEOLIN NUDC NUDT10 NUDT15 NUDT16 NUDT17 NUDT18 NUDT4 NUP133
NUP210L NUP214 NUP54 NUP58 NUP85 NUPR1 NUS1 NVL NXF2 NXPE3 NXPH2 NXPH3 NXT1 NYX OAF OAS3 OASL OAT OAZ2 OCA2 ODAD4 ODAM ODC1 OGDHL OGG1
OGT OLFML1 OLFML3 OLIG1 OLIG2 OLIG3 OMA1 OMP ONECUT2 OPA3 OPALIN OPHN1 OPLAH OPN1LW OPN1MW OPN1SW OPRD1 OPRK1 OPTC OR10A7 OR10AD1 OR10C1 OR10G2 OR10G3 OR11A1
OR11H4 OR11L1 OR13C3 OR13F1 OR13J1 OR1J2 OR1J4 OR1K1 OR1S1 OR2A4 OR2A5 OR2A7 OR2AG1 OR2B11 OR2G3 OR2G6 OR2L13 OR2S2 OR2T11 OR2T27 OR2T5 OR2V2 OR2Y1 OR2Z1 OR3A1
OR3A2 OR3A4P OR4B1 OR4D10 OR4F6 OR4K14 OR4S1 OR4X1 OR4X2 OR51A7 OR51D1 OR51E1 OR51I1 OR51M1 OR51Q1 OR51S1 OR52B2 OR52E2 OR52K2 OR52M1 OR52W1 OR56A1 OR56A3 OR5A1 OR5C1
OR5K4 OR5P3 OR6B2 OR6B3 OR6K2 OR6S1 OR6T1 OR7A17 OR7C1 OR7C2 OR7G1 OR7G2 OR7G3 OR8B12 OR8B8 OR8D1 OR8D4 OR8S1 OR9I1 OR9Q1 ORM1 ORM2 ORMDL3 OS9 OSBPL10
OSBPL2 OSBPL8 OSBPL9 OSCP1 OSGEPL1 OTUD6A OTUD7B OTX2 OVCA2 OXA1L OXSM OXTR P2RX1 P2RX4 P2RX7 P2RY11 P2RY8 P3H2 P4HA2 P4HA3 P4HB PABIR1 PABIR3 PACSIN3 PADI1
PADI2 PADI4 PAEP PAFAH2 PAG1 PAGE2 PAGE5 PAGR1 PAK1 PAK1IP1 PAK4 PAK6 PALM2AKAP2 PALMD PALS1 PALS2 PAMR1 PANK1 PANK2 PAPLN PAPOLG PAPPA2 PAQR5 PAQR6 PAQR7
PARD3B PARD6B PARM1 PARP14 PARP2 PARP6 PARS2 PARVA PARVB PARVG PATE2 PATL1 PAX4 PAX5 PAX7 PAX8 PAX9 PBK PBX3 PBXIP1 PC PCARE PCBP1 PCBP3 PCCA
PCDH1 PCDH10 PCDH11Y PCDH12 PCDH17 PCDH18 PCDH7 PCDH8 PCDH9 PCDHAC2 PCDHB1 PCDHB15 PCDHB3 PCDHB5 PCDHB7 PCDHB9 PCDHGA3 PCDHGA4 PCDHGB1 PCDHGB2 PCDHGB3 PCDHGB4 PCDHGB5 PCDHGC4 PCDHGC5
PCED1B PCF11 PCGF3 PCK1 PCK2 PCLAF PCNX2 PCSK2 PCSK6 PCYT1B PCYT2 PDCD1LG2 PDCD4 PDCD7 PDCL PDE11A PDE4A PDE4B PDE4C PDE4D PDE7A PDE7B PDE8B PDGFC PDGFRA
PDGFRL PDHA2 PDIA3 PDIA4 PDK2 PDLIM1 PDLIM3 PDLIM4 PDLIM5 PDP1 PDPK1 PDPN PDPR PDSS2 PDYN PDZD8 PDZK1 PDZK1IP1 PDZRN3 PEA15 PEAK3 PECAM1 PEF1 PELI2 PEMT
PER3 PEX11B PEX12 PEX19 PEX26 PEX6 PFDN1 PFDN4 PFDN5 PFKFB1 PGA5 PGAM4 PGAP1 PGBD3 PGBD5 PGC PGD PGF PGGT1B PGK1 PGLS PGLYRP1 PGLYRP4 PGM1 PGM2
PGRMC1 PGRMC2 PHACTR3 PHAX PHB1 PHC3 PHF1 PHF11 PHF12 PHF14 PHF20L1 PHGDH PHKA1 PHKA2 PHKG1 PHLDB1 PHLDB2 PHLDB3 PHOSPHO2 PHOX2A PHOX2B PHRF1 PHTF1 PHYHIP PHYHIPL
PI16 PI4K2A PIANP PIAS2 PIAS3 PICALM PICK1 PID1 PIEZO1-AS1 PIEZO2 PIGC PIGH PIGK PIGN PIGR PIGS PIGT PIGV PIGZ PIK3AP1 PIK3C2A PIK3C2B PIK3CA PIK3CB PIK3CG
PIK3IP1 PIK3R1 PIK3R5 PIK3R6 PIKFYVE PIM3 PIMREG PIP4K2A PIP4P1 PIP4P2 PIP5K1A PIPOX PIR PISD PITPNC1 PITPNM3 PITX1 PITX2 PIWIL1 PIWIL3 PKD1L2 PKD2 PKD2L2 PKHD1 PKLR
PKN1 PKN2 PKP1 PLA1A PLA2G1B PLA2G2F PLA2G4B PLA2G4F PLA2G5 PLA2R1 PLAAT2 PLAC4 PLAT PLAU PLCB2 PLCB3 PLCD4 PLCE1 PLCG1 PLCH1 PLCXD2 PLEK2 PLEKHA1 PLEKHA5 PLEKHA7
PLEKHF1 PLEKHG4B PLEKHG5 PLEKHG6 PLEKHG7 PLEKHM1 PLEKHO2 PLEKHS1 PLGRKT PLIN1 PLIN3 PLP1 PLPP4 PLPP6 PLPP7 PLPPR2 PLRG1 PLSCR2 PLVAP PLXDC1 PLXNA2 PLXNC1 PMF1 PMP22 PMPCB
PMVK PNCK PNLDC1 PNLIPRP2 PNMA6A PNN PNOC PNPLA1 PNPLA6 PNRC1 POC1A PODN PODNL1 POFUT3 POGK POLB POLD3 POLDIP3 POLG2 POLR1B POLR1E POLR2C POLR2E POLR2G POLR3H
POLRMT POMC POMP POMT1 PON1 PON3 POP4 POPDC1 POR POU2AF1 POU2AF2 POU2F2 POU3F2 POU4F2 PPA1 PPARA PPARGC1A PPDPFL PPEF1 PPFIA4 PPFIBP1 PPFIBP2 PPIB PPID PPIE
PPIG PPM1A PPM1B PPM1D PPM1J PPM1K PPP1CB PPP1CC PPP1R12C PPP1R13B PPP1R14C PPP1R14D PPP1R17 PPP1R1A PPP1R1B PPP1R2 PPP1R21 PPP1R3C PPP1R3E PPP2CA PPP2R1B PPP2R2D PPP2R3A PPP2R3B PPP2R5C
PPP3CB PPP4R2 PPP6R2 PPP6R3 PPRC1 PPY PRAMEF7 PRCC PRDM1 PRDM10 PRDM11 PRDM13 PRDM2 PRDM4 PRDM5 PRDM8 PRDX1 PRDX2 PRDX4 PRECSIT PRELID3A PRELP PREX1 PRF1 PRG1
PRICKLE1 PRICKLE3 PRIM1 PRIM2 PRIMA1 PRKAB1 PRKACA PRKACG PRKAR2A PRKCA PRKCB PRKCD PRKCH PRKCI PRKCQ PRKCZ PRKG2 PRKRIP1 PRLH PRLR PRM1 PRM3 PRMT1 PRMT5 PRMT8
PRNP PRNT PROC PROCR PROK1 PROK2 PROKR1 PROKR2 PROM2 PROP1 PRPF18 PRPF39 PRPF8 PRPS1 PRPSAP2 PRR14 PRR14L PRR18 PRR23C PRR30 PRRC1 PRRC2A PRRC2C PRRG3 PRSS1
PRSS16 PRSS2 PRSS21 PRSS3 PRSS35 PRSS42P PRSS48 PRSS50 PRTFDC1 PRUNE2 PRX PRXL2B PRXL2C PSAP PSD3 PSD4 PSEN1 PSKH1 PSMA1 PSMA4 PSMB3 PSMC3 PSMC3IP PSMC4 PSMD3
PSMD7 PSMD9 PSME1 PSME3 PSMF1 PSTK PSTPIP1 PSTPIP2 PTAFR PTCHD3 PTF1A PTGDR PTGDR2 PTGER1 PTGER3 PTGER4 PTGES PTGES3 PTGFR PTGIR PTGIS PTGR2 PTK2B PTK7 PTN
PTP4A3 PTPDC1 PTPN13 PTPN14 PTPN18 PTPN2 PTPN23 PTPN6 PTPN7 PTPRA PTPRB PTPRE PTPRH PTPRN2 PTPRS PTPRT PTPRU PVALB PWP1 PWWP3B PXT1 PXYLP1 PYCARD PYCR1 PYGM
PYROXD1 PYROXD2 PZP QARS1 QDPR QNG1 QPCT QRFP QRSL1 QSOX2 QTRT1 R3HCC1L R3HDML RAB11FIP1 RAB11FIP4 RAB13 RAB15 RAB19 RAB27B RAB28 RAB29 RAB30 RAB31 RAB32 RAB39A
RAB3B RAB3C RAB3D RAB3GAP1 RAB3IL1 RAB40B RAB41 RAB4B RAB5B RAB5C RAB5IF RAB6B RABEP2 RABGAP1 RABGGTA RABL3 RAD23B RAD50 RAD51 RAD54L RAE1 RAET1E RAET1L RAG1 RAI1
RAI14 RAI2 RALBP1 RALGAPB RAMAC RAMP1 RAMP2 RANBP17 RANBP3L RANBP6 RANGRF RAP1A RAP2B RAPGEF1 RAPGEF6 RAPH1 RAPSN RARA RARG RARRES1 RASA1 RASA2 RASAL2 RASD2 RASGEF1C
RASGRF1 RASGRP4 RASL10B RASL11A RASL12 RASSF2 RASSF3 RASSF5 RASSF9 RAVER1 RB1 RB1CC1 RBAKDN RBBP6 RBBP9 RBFA RBFOX1 RBFOX3 RBL1 RBM12B RBM14 RBM15 RBM15B RBM23 RBM25
RBM28 RBM33 RBM4 RBM47 RBM5 RBM8A RBMS2 RBMS3 RBMX RBP2 RBP4 RBPMS RCAN1 RCAN2 RCAN3 RCN2 RCOR1 RCSD1 RCVRN RDH11 RDH12 RDH14 RDX REC8 REDIC1
REEP4 REEP5 REG1A REG4 REL RELT REN RENBP REP15 RERG RERGL RET RETNLB RFC2 RFESD RFFL RFLNA RFLNB RFPL1 RFT1 RFWD3 RFX4 RFX6 RGL4 RGMB
RGPD5 RGS10 RGS12 RGS16 RGS17 RGS22 RGS3 RGS4 RGS7 RGS7BP RGS9 RGSL1 RHBDD2 RHBDF2 RHBDL2 RHBDL3 RHBG RHCE RHCG RHD RHEX RHO RHOC RHOF RHOH
RHOJ RHOT1 RHOU RIF1 RILP RIMBP2 RIMS4 RIN2 RINT1 RIOK2 RIOK3 RIOX2 RIPK3 RIPK4 RIPOR2 RIPOR3 RIPPLY2 RLF RLIM RMDN2 RMP24 RNASE1 RNASE13 RNASE4 RNASE7
RNASE8 RNASE9 RNASEH2A RNASEL RND1 RNF103 RNF112 RNF121 RNF122 RNF125 RNF128 RNF13 RNF135 RNF139 RNF144A RNF145 RNF149 RNF150 RNF152 RNF157 RNF180 RNF183 RNF186 RNF20 RNF213
RNF216 RNF220 RNF26 RNF39 RNF6 RNF7 RNPEP ROBO1 ROBO2 ROBO3 ROCK2 ROR1 ROR2 RORA RP1L1 RPA2 RPAP1 RPF1 RPF2 RPGR RPGRIP1L RPH3A RPH3AL RPIA RPL10A
RPL13A RPL17 RPL22 RPL23 RPL23AP82 RPL24 RPL26 RPL27 RPL27A RPL30 RPL31 RPL35 RPL36A RPL38 RPL39 RPL7L1 RPLP1 RPP14 RPP21 RPP30 RPRD2 RPS10 RPS12 RPS13 RPS14
RPS15 RPS16 RPS17 RPS27 RPS3 RPS3A RPS6KA5 RPS6KC1 RPS7 RPTOR RPUSD4 RRAD RRAGB RRAGC RRAS RRAS2 RRBP1 RREB1 RRM2 RRM2B RRP1 RRP15 RRP36 RRP7A RRS1
RSAD1 RSAD2 RSKR RSL1D1 RSPH3 RSPH4A RSPH9 RSPO4 RSRP1 RSU1 RTEL1 RTKN2 RTL3 RTL8C RTL9 RTN1 RTN2 RTRAF RTTN RUFY1 RUNX1 RUVBL1 RWDD1 RXFP4 RXRG
RYBP RYK RYR3 S100A10 S100A11 S100A12 S100A16 S100A2 S100A3 S100A4 S100A5 S100A6 S100A7 S100A7A S100A8 S100B S100Z S1PR1 S1PR5 SAC3D1 SACK1A SACK1B SACK1D SACK1F SACM1L
SACS SAE1 SALL2 SAMD12 SAMD4B SAMTOR SAPCD1 SARS1 SAT1 SATL1 SAXO1 SAXO4 SAXO6 SAYSD1 SBK1 SBSN SBSPON SCAF8 SCAMP2 SCAMP3 SCAMP5 SCAND1 SCAND2P SCAND3 SCAP
SCARA5 SCD SCD5 SCEL SCG3 SCGB1A1 SCGB1C1 SCGB1D1 SCGB1D4 SCGB2A1 SCGN SCN11A SCN2B SCN3B SCN4A SCN5A SCNN1A SCNN1B SCNN1G SCOC SCP2 SCPEP1 SCRIB SCUBE2 SCUBE3
SCYL3 SDC2 SDC4 SDCBP SDHAF3 SDHAF4 SDHB SDK2 SDR39U1 SDR9C7 SEC11C SEC14L2 SEC22B SEC23A SEC24D SEC62 SEL1L SELENBP1 SELENOH SELENOK SELENON SELL SEM1 SEMA3A SEMA3F
SEMA4D SEMA4G SEMA6A SEMA6D SEMA7A SEMG2 SENP1 SENP2 SENP3 SENP5 SEPTIN3 SERF2 SERGEF SERP2 SERPINA1 SERPINA10 SERPINA12 SERPINA13P SERPINA4 SERPINA6 SERPINB13 SERPINB5 SERPINB6 SERPINB7 SERPINE1
SERPINF2 SERTAD3 SESN2 SESN3 SESTD1 SET SETBP1 SETD1A SETD2 SETD4 SETD7 SETDB1 SETMAR SEZ6 SF3A3 SF3B6 SFR1 SFRP2 SFRP5 SFSWAP SFTA2 SFTPA1 SFTPA2 SFTPB SFTPC
SFXN4 SFXN5 SGCE SGK2 SGK3 SGO1 SGO2 SGPL1 SH2B3 SH2D3A SH2D3C SH2D4A SH2D4B SH2D6 SH3BGRL3 SH3BP2 SH3BP5L SH3GL2 SH3GL3 SH3GLB2 SH3KBP1 SH3PXD2A SH3PXD2B SH3TC1 SH3TC2
SHANK2 SHC3 SHCBP1L SHF SHFL SHKBP1 SHMT2 SHOX2 SHROOM1 SHROOM4 SIAH1 SIGLEC1 SIGLEC11 SIGLEC5 SIGLEC9 SIGMAR1 SIK2 SIK3 SIL1 SIM1 SIMC1 SIN3A SINHCAF SIPA1L2 SIRPG
SIRT6 SIRT7 SIX2 SIX5 SIX6 SKA1 SKOR1 SKP1 SLA SLA2 SLAMF9 SLC10A1 SLC10A6 SLC11A2 SLC12A3 SLC13A2 SLC13A4 SLC13A5 SLC14A1 SLC15A4 SLC16A10 SLC16A14 SLC16A4 SLC16A5 SLC16A8
SLC17A2 SLC17A3 SLC17A5 SLC17A6 SLC17A7 SLC17A9 SLC19A2 SLC19A3 SLC1A1 SLC1A2 SLC1A4 SLC1A7 SLC20A1 SLC22A11 SLC22A13 SLC22A14 SLC22A17 SLC22A2 SLC22A5 SLC22A7 SLC23A2 SLC23A3 SLC24A1 SLC24A2 SLC24A3
SLC25A14 SLC25A18 SLC25A19 SLC25A2 SLC25A23 SLC25A24 SLC25A28 SLC25A31 SLC25A35 SLC25A36 SLC25A4 SLC25A41 SLC25A42 SLC25A44 SLC25A51 SLC25A53 SLC26A2 SLC26A5 SLC26A9 SLC27A1 SLC27A3 SLC28A1 SLC29A1 SLC29A4 SLC2A10
SLC2A11 SLC2A13 SLC2A2 SLC2A4 SLC2A5 SLC2A8 SLC2A9 SLC30A1 SLC30A10 SLC30A3 SLC31A2 SLC32A1 SLC33A2 SLC34A1 SLC34A2 SLC35A3 SLC35B1 SLC35B2 SLC35B3 SLC35D2 SLC35D3 SLC35E1 SLC35F2 SLC35G2 SLC36A2
SLC36A3 SLC37A3 SLC38A2 SLC38A4 SLC39A10 SLC39A11 SLC39A12 SLC39A13 SLC39A3 SLC39A5 SLC40A1 SLC43A3 SLC44A1 SLC44A4 SLC46A2 SLC47A2 SLC48A1 SLC4A5 SLC4A8 SLC50A1 SLC52A3 SLC5A1 SLC5A2 SLC5A7 SLC60A1
SLC60A2 SLC61A1 SLC67A1-AS SLC68A1 SLC6A1 SLC6A11 SLC6A13 SLC6A15 SLC6A16 SLC6A17 SLC6A18 SLC6A2 SLC6A20 SLC6A7 SLC6A9 SLC7A2 SLC7A6 SLC7A7 SLC7A8 SLC7A9 SLC8A3 SLC9A6 SLC9A7 SLCO1C1 SLCO2B1
SLCO3A1 SLFN11 SLFNL1 SLIT1 SLIT3 SLITRK1 SLITRK3 SLITRK4 SLMAP SMAD1 SMAD3 SMAD9 SMARCA1 SMARCA5 SMARCC2 SMARCD2 SMARCD3 SMC2 SMCP SMDT1 SMG7 SMG8 SMG9 SMIM11 SMIM14
SMIM43 SMIM7 SMIM8 SMN1 SMN2 SMO SMOX SMPD4 SMPDL3A SMTN SMUG1 SMURF1 SMYD1 SNAI3 SNAP25 SNAP29 SNAPC1 SNAPC5 SNAPIN SNCA SNCAIP SNCB SND1-IT1 SNF8 SNHG29
SNRPB2 SNRPC SNRPF SNTB1 SNTB2 SNTG1 SNUPN SNX12 SNX15 SNX20 SNX22 SNX29P1 SNX32 SNX9 SOAT1 SOCS1 SOCS7 SOD3 SORBS1 SORBS2 SORBS3 SORCS2 SOS1 SOS2 SOST
SOWAHA SOWAHB SOX10 SOX11 SOX13 SOX14 SOX15 SOX2 SOX30 SOX5 SP1 SP140 SP4 SP6 SP7 SP8 SPACA1 SPACA3 SPAG1 SPAG11B SPAG17 SPAG5 SPAG7 SPAG9 SPARC
SPATA13 SPATA20 SPATA3 SPATA31G1 SPATA4 SPATA41 SPATA6 SPC24 SPDEF SPDL1 SPDYC SPECC1 SPEF1 SPEF2 SPEM1 SPEM2 SPG7 SPIN2A SPIN3 SPINK4 SPINT1 SPIRE2 SPMIP3 SPMIP5 SPMIP6
SPMIP9 SPN SPNS3 SPO11 SPOCK1 SPOP SPR SPRED1 SPRR1A SPRR2B SPRR3 SPRY1 SPRY4 SPRYD4 SPSB4 SPTAN1 SPTB SPTBN1 SPTBN2 SPTLC1 SPTLC2 SPTY2D1 SPZ1 SQOR SRA1
SRCAP SRCIN1 SRD5A2 SREBF1 SRFBP1 SRGAP3 SRP19 SRPK1 SRPK2 SRPX2 SRRM2 SRRM4 SRSF1 SRSF10 SRSF3 SRSF7 SSBP2 SSBP3-AS1 SSH2 SSPN SSR2 SST SSX1 SSX2 SSX3
SSX5 SSX7 SSX8P SSX9P ST13 ST14 ST3GAL1 ST3GAL2 ST3GAL3 ST3GAL5 ST3GAL6 ST6GAL1 ST6GALNAC1 ST8SIA2 ST8SIA4 STAB2 STAC STAC2 STAM2 STAMBPL1 STAP2 STARD13 STARD5 STARD7-AS1 STBD1
STH STIL STIM1 STIM2 STING1 STK17A STK24 STK31 STK32B STK32C STK38 STK40 STMN1 STMN2 STN1 STOML2 STON1-GTF2A1L STON2 STOX2 STPG1 STPG4 STRIP1 STRIP2 STRN STT3A
STX17 STX18 STX2 STX4 STX5 STYX SUCLG1 SULF1 SULT1A3 SULT1A4 SULT1B1 SULT1C2 SULT2A1 SULT2B1 SUMO1 SUMO2 SUMO3 SUOX SUPT4H1 SUSD6 SUV39H1 SUV39H2 SV2A SV2B SVIL
SYCP1 SYF2 SYNC SYNE2 SYNE3 SYNGR1 SYNJ2BP SYNPO SYPL1 SYPL2 SYS1 SYT10 SYT12 SYT16 SYT2 SYT5 SYT7 SYTL1 SYTL3 SZT2 TAAR6 TAAR8 TAC1 TAC3 TAC4
TACC2 TACR1 TACSTD2 TADA1 TAF10 TAF12 TAF1A TAF4 TAF6L TAF8 TAF9B TAFA4 TAGLN TAGLN2 TAGLN3 TAL2 TAMM41 TAOK2 TAPBPL TARS3 TAS1R2 TAS1R3 TAS2R38 TAS2R4 TAS2R40
TAS2R41 TAS2R5 TASP1 TAT TAX1BP1 TBC1D10A TBC1D10B TBC1D14 TBC1D15 TBC1D21 TBC1D22A TBC1D23 TBC1D28 TBC1D2B TBC1D31 TBC1D32 TBC1D5 TBC1D7 TBC1D8 TBL3 TBR1 TBX15 TBX19 TBX5 TBXT
TCAF2 TCAP TCEA2 TCEAL2 TCEAL4 TCEAL7 TCEAL9 TCERG1 TCF15 TCF23 TCF3 TCF4 TCIM TCIRG1 TCL1B TCL6 TCN2 TCOF1 TCP11 TCP11L2 TDRD6 TDRKH TEAD4 TECTA TECTB
TEDC1 TEDC2 TEDDM1 TEFM TEKT2 TEKT3 TEKTL1 TENT5A TENT5C TEP1 TESC TESK1 TESMIN TEX10 TEX11 TEX29 TEX35 TEX44 TEX47 TEX9 TFB1M TFEB TFF1 TFIP11 TFR2
TGFB3 TGFBI TGIF2 TGIF2LX TGIF2LY TGM3 TGM6 THAP12 THAP3 THAP9 THBS1 THEM4 THEM5 THEMIS2 THOC5 THRAP3 THSD4 THTPA THUMPD2 TIAM1 TICRR TIGAR TIGD2 TIGD3 TIMD4
TIMM10B TIMM22 TIMM44 TIMM8A TIMMDC1 TIMP1 TIMP3 TIMP4 TINAGL1 TINF2 TIPARP TIPE3 TIPIN TIPRL TJAP1 TJP2 TLCD3B TLCD4 TLDC2 TLE1 TLE2 TLE4 TLE6 TLK2 TLL2
TLN2 TLNRD1 TLR3 TLR5 TLR9 TLX1 TM4SF19 TM7SF2 TM7SF3 TM9SF2 TM9SF4 TMA16 TMA7 TMBIM1 TMC5 TMCC2 TMCO2 TMCO4 TMED1 TMED2 TMED3 TMED4 TMED6 TMED9 TMEFF2
TMEM100 TMEM105 TMEM106A TMEM106B TMEM106C TMEM107 TMEM108 TMEM109 TMEM119 TMEM121 TMEM125 TMEM126B TMEM140 TMEM144 TMEM145 TMEM14A TMEM14B TMEM14C TMEM151B TMEM158 TMEM160 TMEM161A TMEM163 TMEM168 TMEM178A
TMEM183A TMEM184B TMEM184C TMEM185A TMEM191A TMEM196 TMEM200A TMEM214 TMEM216 TMEM222 TMEM225 TMEM229B TMEM230 TMEM237 TMEM242 TMEM243 TMEM252 TMEM254 TMEM255A TMEM259 TMEM260 TMEM263 TMEM270 TMEM31 TMEM38B
TMEM39A TMEM39B TMEM40 TMEM41A TMEM45B TMEM50A TMEM61 TMEM65 TMEM67 TMEM69 TMEM71 TMEM79 TMEM86A TMEM87B TMEM9 TMEM92 TMEM94 TMOD2 TMOD3 TMPRSS11D TMPRSS12 TMPRSS13 TMPRSS2 TMPRSS3 TMPRSS4
TMPRSS5 TMPRSS9 TMSB10 TMSB15A TMT1A TMTC4 TNC TNF TNFAIP1 TNFAIP2 TNFAIP8 TNFRSF11A TNFRSF19 TNFRSF8 TNFSF10 TNFSF13 TNFSF8 TNIP1 TNKS TNN TNNI1 TNNT2 TNNT3 TNP2 TNPO3
TNR TNRC6B TNS2 TNS3 TNS4 TNXB TOB2 TOMM70 TOP2A TOP2B TOPBP1 TOPORS TOR1AIP2 TOR4A TOX TP53I11 TP53INP1 TP53RK TP53TG5 TPD52L2 TPD52L3 TPGS1 TPH1 TPH2 TPM1
TPM2 TPO TPP1 TPPP TPRG1 TPRKB TPST1 TRA2A TRAF1 TRAF3IP2 TRAF3IP3 TRAF5 TRAIP TRAM1L1 TRAP1 TRAPPC14 TRAPPC3 TRARG1 TRAT1 TREML1 TREML4 TRIL TRIM13 TRIM16 TRIM26
TRIM29 TRIM34 TRIM38 TRIM40 TRIM41 TRIM50 TRIM54 TRIM59 TRIM61 TRIM62 TRIM67 TRIM68 TRIM69 TRIM7 TRIM72 TRIML1 TRIML2 TRIOBP TRIP10 TRIP11 TRMT1 TRMT10B TRMT11 TRMT61B TRNT1
TRO TROAP TRPC4 TRPC4AP TRPC6 TRPC7 TRPM1 TRPM3 TRPV1 TRPV5 TSC22D3 TSGA10IP TSHZ1 TSHZ3 TSKU TSLIG2 TSNAX TSPAN1 TSPAN10 TSPAN13 TSPAN15 TSPAN17 TSPAN18 TSPAN3 TSPAN5
TSPAN6 TSPAN7 TSPEAR TSPEAR-AS2 TSPYL5 TSPYL6 TSSC4 TSSK2 TTC1 TTC12 TTC14 TTC17 TTC21B TTC32 TTC4 TTC5 TTC7A TTC8 TTC9B TTF2 TTLL1 TTLL11 TTLL2 TTLL3 TTPA
TTPAL TTYH2 TUB TUBB1 TUBB4B TUT1 TVP23B TVP23C TWF2 TXLNB TXLNG TXNDC2 TXNDC8 TXNIP TXNL1 TXNRD3 TYRP1 U2AF1 U2AF2 UACA UBA1 UBA3 UBA6 UBA7 UBAC1
UBALD2 UBAP2 UBD UBE2E3 UBE2G2 UBE2L6 UBE2M UBE2N UBE2S UBE2T UBE2V1 UBE2Z UBE4A UBE4B UBL4A UBL4B UBLCP1 UBQLN1 UBQLNL UBR2 UBXN10 UBXN11 UBXN8 UCHL1 UCK2
UCMA UCN2 UCN3 UCP1 UEVLD UFC1 UFM1 UFSP2 UGP2 UGT1A4 UGT1A5 UGT1A6 UGT1A9 UGT2B4 UHRF2 UMODL1 UMODL1-AS1 UMPS UNC45B UNC5B UNG UNKL UPF2 UPF3B UPK1A
UPK1B UPP1 UPP2 UQCC2 UQCRB UQCRC2 URM1 USF1 USH1C USO1 USP1 USP11 USP18 USP19 USP2 USP21 USP28 USP3 USP30 USP32 USP4 USP44 USP6 USP9X UTP11
UTP14C UTP25 UTP3 UTP4 UTP6 UTS2R UVSSA UXT VAMP1 VAMP3 VANGL2 VARS2 VASH2 VAV3 VAX2 VBP1 VCAN VCF2 VCPIP1 VEGFA VEGFC VENTX VGF VGLL2 VHL
VILL VLDLR VOPP1 VPREB3 VPS11 VPS13A VPS13B VPS18 VPS25 VPS26C VPS35L VPS37B VPS41 VPS4A VPS4B VPS50 VPS51 VPS8 VRK2 VSIG1 VSIG2 VSIG4 VSNL1 VSTM2A VSTM2L
VSX1 VTCN1 VTI1A VWA3B VWA5B1 VWA8 VWF WARS2 WASHC1 WBP1 WDFY3 WDFY4 WDR1 WDR11 WDR17 WDR19 WDR31 WDR33 WDR35 WDR45 WDR45B WDR46 WDR47 WDR49 WDR5
WDR54 WDR55 WDR59 WDR86 WDR89 WDR90 WFDC12 WFDC13 WFDC2 WFDC5 WFDC6 WFDC9 WFIKKN2 WIF1 WIPI2 WNT1 WNT10A WNT11 WNT16 WNT2B WNT3A WNT4 WNT5B WNT9B WSB1
WSCD1 WTAP WWOX WWP2 WWTR1 XAF1 XAGE2 XAGE3 XAGE5 XBP1 XDH XKR7 XPNPEP1 XPNPEP2 XPO6 XPO7 XRCC1 XRCC5 XYLB XYLT2 YAF2 YARS2 YBX1 YEATS4 YES1
YIF1B YIPF1 YIPF4 YTHDF1 YWHAH YWHAQ YWHAZ ZBED2 ZBTB14 ZBTB16 ZBTB17 ZBTB21 ZBTB26 ZBTB3 ZBTB32 ZBTB9 ZC2HC1A ZC3H3 ZC3H7A ZCCHC10 ZCCHC13 ZCCHC14 ZCCHC2 ZCCHC3 ZDHHC11
ZDHHC12 ZDHHC13 ZDHHC14 ZDHHC20 ZDHHC22 ZDHHC5 ZFAND1 ZFAND3 ZFAND4 ZFAT ZFHX2 ZFHX3 ZFP28 ZFP30 ZFP36 ZFP42 ZFPM1 ZFYVE1 ZFYVE28 ZG16 ZHX3 ZIC3 ZIC5 ZIK1 ZKSCAN1
ZKSCAN3 ZKSCAN4 ZKSCAN5 ZKSCAN7 ZMAT2 ZMAT3 ZMAT4 ZMYM3 ZMYND11 ZMYND8 ZNF100 ZNF112 ZNF132 ZNF135 ZNF146 ZNF165 ZNF169 ZNF17 ZNF175 ZNF181 ZNF184 ZNF19 ZNF2 ZNF20 ZNF212
ZNF214 ZNF215 ZNF217 ZNF222 ZNF226 ZNF227 ZNF23 ZNF235 ZNF236 ZNF239 ZNF24 ZNF248 ZNF252P-AS1 ZNF264 ZNF266 ZNF268 ZNF273 ZNF282 ZNF284 ZNF295-AS1 ZNF3 ZNF300 ZNF321P ZNF322 ZNF326
ZNF331 ZNF333 ZNF335 ZNF33A ZNF33B ZNF341 ZNF345 ZNF350 ZNF354B ZNF37A ZNF382 ZNF384 ZNF385A ZNF385B ZNF394 ZNF407-AS1 ZNF414 ZNF417 ZNF420 ZNF423 ZNF428 ZNF432 ZNF440 ZNF444 ZNF446
ZNF461 ZNF470 ZNF48 ZNF483 ZNF485 ZNF500 ZNF501 ZNF503 ZNF507 ZNF512 ZNF513 ZNF514 ZNF518B ZNF524 ZNF547 ZNF549 ZNF550 ZNF556 ZNF557 ZNF558 ZNF565 ZNF566 ZNF567 ZNF571 ZNF574
ZNF575 ZNF577 ZNF582 ZNF585B ZNF587 ZNF592 ZNF593 ZNF597 ZNF598 ZNF599 ZNF610 ZNF613 ZNF614 ZNF615 ZNF616 ZNF620 ZNF621 ZNF623 ZNF630 ZNF648 ZNF649 ZNF655 ZNF658 ZNF660 ZNF665
ZNF667 ZNF671 ZNF679 ZNF683 ZNF684 ZNF689 ZNF692 ZNF7 ZNF700 ZNF704 ZNF706 ZNF710 ZNF713 ZNF749 ZNF76 ZNF761 ZNF764 ZNF768 ZNF772 ZNF776 ZNF777 ZNF780A ZNF780B ZNF784 ZNF785
ZNF792 ZNF804B ZNF83 ZNF839 ZNF85 ZNHIT2 ZNHIT3 ZNRF4 ZP1 ZP4 ZRSR2 ZSCAN21 ZSCAN22 ZSCAN25 ZSCAN31 ZSCAN4 ZSCAN5A ZSWIM1 ZSWIM2 ZSWIM4 ZSWIM8 ZW10 ZXDA ZXDB ZXDC
ZZZ3

Chromatin Immunoprecipitation, PMID 17822788 (1):
MMP13

Electrophoretic Mobility Shift Assay, PMID 17875215 (1):
EGFR

Southwestern Blotting, PMID 11829142 (1):
AGT
